# paerucumarin biosynthesis protein PvcC
KEGG ortholog K25524
Symbol: pvcC
EC: 1.14.-.-

Reactions catalysed
  (2E)-3-(4-Hydroxyphenyl)-2-isocyanoprop-2-enoate <=> Paerucumarin (R12884)

Pathways
  Biosynthesis of various other secondary metabolites (map00997)
  Biosynthesis of secondary metabolites (map01110)

Modules
  Paerucumarin biosynthesis, tyrosine => paerucumarin (M01068)

Genes in model organisms
  Pseudomonas aeruginosa PAO1: pvcC

Cross-references
  COG: COG2368

References
  Clarke-Pearson MF and Brady SF. Paerucumarin, a new metabolite produced by the pvc gene cluster from Pseudomonas  aeruginosa. J Bacteriol 190:6927-30 (2008) doi:10.1128/JB.00801-08
  Stintzi A et al. Novel pyoverdine biosynthesis gene(s) of Pseudomonas aeruginosa PAO. Microbiology (Reading) 142 ( Pt 5):1181-1190 (1996) PMID:8704959
